Protein-L-methionine-S-S-oxides (cpd36409) in ModelSEED biochemistry

formula C5H10NO2R2S, charge 1; SMILES *[NH2+][C@@H](CC[S@](C)=O)C(*)=O

Synonyms: (2S)-2-amino-4-[(S)-methylsulfinyl]butanoic acid residue; L-methionine (S)-S-oxide residue; S-OXYMETHIONINE; a peptide-L-methionine-(S)-S-oxide; a protein-L-methionine-(S)-S-oxide

MetaCyc Protein-L-methionine-S-S-oxides; ChEBI 44120

Formed in:
- H2O + ETR-Quinones + Protein-L-methionine <=> ETR-Quinols + Protein-L-methionine-S-S-oxides (rxn43483)
- H2O + Ox-Thioredoxin + Protein-L-methionine <=> Red-Thioredoxin + Protein-L-methionine-S-S-oxides (rxn45654, EC 1.8.4.11)
- H2O [outside] + ETR-Quinones [inside] + Protein-L-methionine [outside] <=> ETR-Quinols [inside] + Protein-L-methionine-S-S-oxides [outside] (rxn58729)
Consumed in:
- 2 H+ + 2 e- + Protein-L-methionine-S-S-oxides <=> H2O + Protein-L-methionine (rxn44769)
- 2 H+ [outside] + 2 e- [inside] + Protein-L-methionine-S-S-oxides [outside] <=> H2O [outside] + Protein-L-methionine [outside] (rxn59206)